phosphatidylinositol dimannoside
Mus musculus, Comparative Toxicogenomics Database, MeSH C054977

Interactions in context:
- [phosphatidylinositol dimannoside analog co-treated with Thioglycolates] results in increased expression of IL6 protein (PMID 21936536)
- phosphatidylinositol dimannoside analog inhibits the reaction [[Lipopolysaccharides co-treated with Thioglycolates] results in increased expression of IL6 protein] (PMID 21936536)
- phosphatidylinositol dimannoside analog promotes the reaction [[Lipopolysaccharides co-treated with Thioglycolates] results in increased expression of IL6 protein] (PMID 21936536)
- TLR4 gene mutant form inhibits the reaction [[phosphatidylinositol dimannoside analog co-treated with Thioglycolates] results in increased expression of IL6 protein] (PMID 21936536)
